Pathway figure: Metabolic crosstalk between key signaling pathways in stem cells via ROS and other metabolic co-factors
Paper: Stem cells and the impact of ROS signaling. Carolina L. Bigarella, et al. Development. 2014 Nov 15;141(22):4206-4218. PMC4302918, Fig. 3
Possible Homo sapiens genes, matched automatically to the figure's text: PTEN, FOXO3, SIRT1, UCP2

Caption: Metabolic crosstalk between key signaling pathways in stem cells via ROS and other metabolic co-factors. Glycolysis (depicted by light-blue arrows) is a catabolic process, creating energy via the conversion of glucose to pyruvate. The glycolytic intermediate glucose 6-phosphate (G6P) can also be shunted into the pentose phosphate pathway (dark-blue arrows) to produce precursors for nucleotide biosynthesis and also to regenerate NADPH, a co-factor that replenishes the reduced glutathione pools. In turn, the antioxidant glutathione (GSH) mitigates oxidative stress. The pentose phosphate pathway is especially important for the anabolic (energy consuming) demands of stem cells and for the regeneration of glutathione. Pyruvate can be catalyzed to lactate to regenerate NAD+, a required co-factor for continued flux through glycolysis and is the preferred path for stem cells. Pyruvate can also be further metabolized inside the mitochondria, beginning with the conversion to acetyl CoA, which feeds into the tricarboxylic acid cycle (TCA) cycle. The TCA cycle generates reducing co-factors that power the electron transport chain (ETC) and subsequent production of ATP, a process known as oxidative phosphorylation. Some key metabolic enzymes that are described in the text are outlined in black. The metabolic processes described can affect concentrations of mitochondrial membrane potential (ΔΨ), metabolic intermediates (acetyl CoA, α-ketoglutarate), co-factors (NADPH, NAD+, AMP/ADP) and ROS, which in turn affect the function of nutrient-sensing (depicted by green arrows) and redox-sensitive proteins (depicted by gold stars). Many of these proteins can then alter cellular processes and ultimately regulate stem cell fate. Additionally, some proteins, such as the transcription factors FOXO3 and HIF1α, can modulate the expression of metabolic genes to fit the needs of stem cells (pink background depicts the metabolic reactions and blue background indicates signaling pathways. AKT, protein kinase B; AMPK, 5′ adenosine monophosphate-activated protein kinase; BMI1, Bmi1 polycomb ring finger oncogene; F6P, fructose 6-phosphate; F1,6P, fructose 1,6-bisphosphate; FOXO, forkhead box O protein; G3P, glyceraldehyde 3-phosphate; G6P, glucose 6-phosphate; GSSH, oxidized glutathione; HIF1α, hypoxia-inducible factor 1α; LDH, lactate dehydrogenase; LKB1 (STK11), serine/threonine kinase 11; LNK, SH2B adaptor protein 3 (SH2B3; mTORC1, mammalian target of rapamycin complex 1; p16INK4A, cyclin-dependent kinase inhibitor 2A (CDKN2A); p19ARF, cyclin-dependent kinase inhibitor 2A (CDKN2A); p38 MAPK, p38 mitogen-activated protein kinase; p53, transformation related protein 53 (TRP53); PDH, pyruvate dehydrogenase complex; PDK, pyruvate dehydrogenase kinase; PEP, phosphoenolpyruvate; PFK, phosphofructokinase; PI3K, phosphatidylinositol 3-kinase; PK, pyruvate kinase; PRDM16, PR domain containing 16; PTEN, phosphate and tensin homolog; R5P, ribulose 5-phosphate; RTK, receptor tyrosine kinase; SIRT1, sirtuin 1; TSC1/2, tuberous sclerosis 1/2; UCP2, uncoupling protein 2.
